Pathway: N(7)-methylguanine-tRNA biosynthesis
Organism: Marinobacter nauticus (strain ATCC 700491 / DSM 11845 / VT8) (Marinobacter aquaeolei)

Class: tRNA modification

Member: tRNA (guanine-N(7)-)-methyltransferase, gene trmB (Maqu_0526), UniProt A1TY08, EC 2.1.1.33
  guanosine(46) in tRNA + S-adenosyl-L-methionine = N(7)-methylguanosine(46) in tRNA + S-adenosyl-L-homocysteine [RHEA:42708]
  Function: Catalyzes the formation of N(7)-methylguanine at position 46 (m7G46) in tRNA.
  Evidence for the pathway: by sequence model
